Organism: Homo sapiens

## Subunits
Cell division cycle 7-related protein kinase (CDC7, UniProt O00311), EC 2.7.11.1. Seems to phosphorylate critical substrates that regulate the G1/S phase transition and/or DNA replication. Can phosphorylates MCM2 and MCM3
Protein DBF4 homolog A (DBF4, UniProt Q9UBU7). Regulatory subunit for CDC7 which activates its kinase activity thereby playing a central role in DNA replication and cell proliferation. Required for progression of S phase. The complex CDC7-DBF4A selectively phosphorylates MCM2 subunit at 'Ser-40' and 'Ser-53' and then is involved in regulating the initiation of DNA replication during cell cycle.

Enzyme or complex: CDC7-DBF7 complex